A KEGG ortholog group

Name of this ortholog: toxin
KEGG ortholog K21496
Symbol: BC_0920
EC: 3.1.-.-
